MIBiG BGC0000229: grincamycin

Organism: Streptomyces lusitanus (NCBI taxon 68232)
Biosynthetic class: PKS, Type II; saccharide, hybrid/tailoring
Locus: KC962511.1. Evidence linking the locus to the compound: Knock-out studies
Annotation: completeness complete, quality questionable.

Compounds
grincamycin: C49H62O18, 938.3936 Da; SMILES C[C@@H]1O[C@H](CC[C@@H]1O[C@H]1CCC(=O)[C@H](C)O1)O[C@@H]1[C@@H](C)O[C@H](C[C@H]1O)C1=CC=C2C(=O)C3=C(C=C[C@]4(O)C[C@](C)(CC(=O)[C@]34O)O[C@H]3CC[C@H](O[C@H]4CCC(=O)[C@H](C)O4)[C@H](C)O3)C(=O)C2=C1O; bioactivity: antibacterial, cytotoxic; database ids npatlas:NPA01972

Genes, in cluster order
AGO50601.1 (199 aa, + strand): hypothetical protein. predicted role: biosynthetic, additional; domains NTP_transf_3
AGO50602.1 (541 aa, + strand): malate synthase
AGO50603.1 (307 aa, - strand): hypothetical protein
GcnA (AGO50604.1; 372 aa, - strand): putative oxidoreductase. role: tailoring
GcnB (AGO50605.1; 505 aa, - strand): transporter. role: transport
GcnC (AGO50606.1; 199 aa, - strand): NADPH-dependent fmn reductase. role: tailoring
GcnD (AGO50607.1; 279 aa, + strand): tetr family transcriptional regulator. role: regulation
GcnE (AGO50608.1; 280 aa, + strand): hypothetical protein
GcnF (AGO50609.1; 495 aa, + strand): oxidoreductase. role: tailoring (shown by knock-out)
GcnH (AGO50610.1; 426 aa, + strand): ketoacyl synthase. role: precursor biosynthesis (shown by knock-out); domain order PKS_KS(Iterative-KS)
GcnI (AGO50611.1; 406 aa, + strand): chain length determinant. role: precursor biosynthesis (shown by knock-out); domain order PKS_KS(Iterative-KS)
GcnJ (AGO50612.1; 89 aa, + strand): acyl carrier protein. role: precursor biosynthesis (shown by knock-out); domain order ACP
GcnK (AGO50613.1; 261 aa, + strand): ketoreductase. role: precursor biosynthesis (shown by knock-out); domain order PKS_KR
GcnL (AGO50614.1; 311 aa, + strand): cyclase. role: precursor biosynthesis (shown by knock-out); domain order Polyketide_cyc2 - Polyketide_cyc2
GcnM (AGO50615.1; 662 aa, + strand): oxygenase-reductase. role: tailoring (shown by knock-out); domain order PKS_KR
GcnN (AGO50616.1; 405 aa, + strand): transporter. role: transport
GcnG1 (AGO50617.1; 430 aa, + strand): glycosyltransferase. role: tailoring (shown by knock-out); domains MGT
GcnG2 (AGO50618.1; 404 aa, + strand): glycosyltransferases. role: tailoring (shown by knock-out); domains MGT
GcnS1 (AGO50619.1; 164 aa, + strand): NDP-hexose 3, 5-epimerase. role: tailoring (shown by knock-out); domains dTDP_sugar_isom
GcnG3 (AGO50620.1; 376 aa, + strand): glycosyltransferase. role: tailoring (shown by knock-out); domains MGT
GcnS2 (AGO50621.1; 355 aa, + strand): dNDP-glucose synthetase. role: tailoring (shown by knock-out); domains NTP_transf_3
GcnS3 (AGO50622.1; 327 aa, + strand): dNDP-glucose 4,6-dehydratase. role: tailoring (shown by knock-out); domain order NAD_binding_4
GcnS4 (AGO50623.1; 336 aa, + strand): NDP-hexose 4-ketoreductase. role: tailoring (shown by knock-out); domains RmlD_sub_bind
GcnS5 (AGO50624.1; 434 aa, + strand): NDP-hexose 3,4-dehydratase. role: tailoring (shown by knock-out); domains DegT_DnrJ_EryC1
GcnS6 (AGO50625.1; 254 aa, + strand): NDP-hexose 4-ketoreductase. role: tailoring (shown by knock-out); domains RmlD_sub_bind
GcnO (AGO50626.1; 317 aa, + strand): hypothetical protein
GcnS7 (AGO50627.1; 467 aa, + strand): NDP-hexose 2,3-dehydratase. role: tailoring (shown by knock-out)
GcnS8 (AGO50628.1; 319 aa, + strand): NDP-hexose 3-ketoreductase. role: tailoring (shown by knock-out)
GcnP (AGO50629.1; 511 aa, + strand): carboxyl transferase. role: tailoring
GcnQ (AGO50630.1; 529 aa, + strand): FAD/FMN-containin-g dehydrogenase. role: tailoring (shown by knock-out)
GcnR (AGO50631.1; 236 aa, - strand): positive regulation regulator. role: regulation
GcnT (AGO50632.1; 598 aa, + strand): putative oxidoreductase. role: tailoring
GcnU (AGO50633.1; 341 aa, + strand): putative oxidoreductase. role: tailoring; domains TPP_enzyme_C
AGO50634.1 (318 aa, - strand): putative integral membrane export protein

References: PMID 23782455